Curated chemical-gene interactions, Comparative Toxicogenomics Database
Organism: Homo sapiens

The compound results in increased expression of protein:
- NFKBIA, NOS2 (PMID 21078380)

The compound results in decreased expression of protein:
- ABCB1 (PMID 16891467)

The compound results in increased phosphorylation of protein:
- AKT1 (PMID 21078380)

Effects on cell and tissue processes:
- the compound results in increased apoptotic process, in MCF-7 Cells (PMID 16891467)
- the compound promotes the reaction [Doxorubicin results in decreased cell population proliferation], in MCF-7 Cells (PMID 16891467)
- the compound results in decreased cell population proliferation, in MCF-7 Cells (PMID 16891467)
- Verapamil promotes the reaction [the compound promotes the reaction [Doxorubicin results in decreased cell population proliferation]], in MCF-7 Cells (PMID 16891467)

Compound: 1-cyclohexyl-4-(3-(5-methoxy-1,2,3,4-tetrahydro-naphthalen-1-yl)-propyl)-piperazine (MeSH C505382)
